MNXR171960: reaction in the MetaNetX namespace

Reaction: streptomycin + ATP = 6-O-adenylylstreptomycin + diphosphate
Mass and charge balanced.
Compounds:
- streptomycin (MNXM1091; chebi:58007), C21H42N7O12, charge 3, SMILES C[NH2+][C@@H]1[C@H](O[C@H]2[C@H](O[C@H]3[C@H](O)[C@@H](O)[C@H](NC(N)=[NH2+])[C@@H](O)[C@@H]3NC(N)=[NH2+])O[C@@H](C)[C@]2(O)C=O)O[C@@H](CO)[C@H](O)[C@H]1O
- ATP (MNXM3; chebi:30616), C10H12N5O13P3, charge -4, SMILES NC1=NC=NC2=C1N=CN2[C@@H]1O[C@H](COP(=O)([O-])OP(=O)([O-])OP(=O)([O-])[O-])[C@@H](O)[C@H]1O
- 6-O-adenylylstreptomycin (MNXM1094902; chebi:146262), C31H53N12O18P, charge 2, SMILES C[NH2+][C@@H]1[C@H](O[C@H]2[C@H](O[C@H]3[C@H](O)[C@@H](OP(=O)([O-])OC[C@H]4O[C@@H](N5C=NC6=C5N=CN=C6N)[C@H](O)[C@@H]4O)[C@H](NC(N)=[NH2+])[C@@H](O)[C@@H]3NC(N)=[NH2+])O[C@@H](C)[C@]2(O)C=O)O[C@@H](CO)[C@H](O)[C@H]1O
- diphosphate (MNXM11; chebi:33019), HO7P2, charge -3, SMILES [H]OP(=O)([O-])OP(=O)([O-])[O-]
EC numbers: 2.7.7

The same reaction in each source database:
- MetaCyc RXN-21996: streptomycin + ATP => 6-O-adenylylstreptomycin + diphosphate
- Rhea 63236: streptomycin + ATP = 6-O-adenylylstreptomycin + diphosphate
